Organism: Thermosynechococcus vestitus (strain NIES-2133 / IAM M-273 / BP-1)

Sub-pathway: 5-aminolevulinate from L-glutamyl-tRNA(Glu)
Step 1 of 2: Glutamyl-tRNA reductase, gene hemA (tll1738), UniProt Q8DI53, EC 1.2.1.70
  (S)-4-amino-5-oxopentanoate + tRNA(Glu) + NADP(+) = L-glutamyl-tRNA(Glu) + NADPH + H(+) [RHEA:12344]
  Function: Catalyzes the NADPH-dependent reduction of glutamyl-tRNA(Glu) to glutamate 1-semialdehyde (GSA).
  Evidence for the pathway: by sequence model
Step 2 of 2: Glutamate-1-semialdehyde 2,1-aminomutase, gene hemL (tlr0479), UniProt Q8DLK8, EC 5.4.3.8
  (S)-4-amino-5-oxopentanoate = 5-aminolevulinate [RHEA:14265]
  Cofactors: pyridoxal 5'-phosphate
  Location: Cytoplasm
  Evidence for the pathway: by sequence model

Sub-pathway: coproporphyrinogen-III from 5-aminolevulinate
Step 2 of 4: Porphobilinogen deaminase, gene hemC (tll1646), UniProt Q8DIE4, EC 2.5.1.61
  4 porphobilinogen + H2O = hydroxymethylbilane + 4 NH4(+) [RHEA:13185]
  Cofactors: dipyrromethane
  Evidence for the pathway: by sequence model
Step 4 of 4: Uroporphyrinogen decarboxylase, gene hemE (tlr0741), UniProt Q8DKW0, EC 4.1.1.37
  uroporphyrinogen III + 4 H(+) = coproporphyrinogen III + 4 CO2 [RHEA:19865]
  Location: Cytoplasm
  Function: Catalyzes the decarboxylation of four acetate groups of uroporphyrinogen-III to yield coproporphyrinogen-III.
  Evidence for the pathway: by sequence model

Sub-pathway: protoporphyrinogen-IX from coproporphyrinogen-III (O2 route)
Step 1 of 1: Oxygen-dependent coproporphyrinogen-III oxidase, gene hemF (tll0684), UniProt Q8DL15, EC 1.3.3.3
  coproporphyrinogen III + O2 + 2 H(+) = protoporphyrinogen IX + 2 CO2 + 2 H2O [RHEA:18257]
  Cofactors: a divalent metal cation
  Location: Cytoplasm
  Function: Involved in the heme and chlorophyll biosynthesis. Catalyzes the aerobic oxidative decarboxylation of propionate groups of rings A and B of coproporphyrinogen-III to yield the vinyl groups in protoporphyrinogen-IX.
  Evidence for the pathway: by sequence model

Pathway: protoporphyrin-IX biosynthesis (porphyrin-containing compound metabolism) in Thermosynechococcus vestitus (strain NIES-2133 / IAM M-273 / BP-1).
